Organism: Homo sapiens

Causal relations, from stimulus to outcome:
S (Spike glycoprotein, Severe acute respiratory syndrome-related coronavirus) [extracellular] up-regulates the activity of PTGS2 by transcriptional regulation.
  Evidence (PMID 17267381; Homo sapiens): Spike protein of SARS‐CoV activated COX‐2 expression in a protein concentration‐dependent manner

Interferon-type-I (protein family: IFNA1, IFNA2, IFNA10, IFNA7, IFNA21, IFNA5, IFNA14, IFNA17, IFNB1, IFNW1, IFNA6, IFNA4, IFNA16, IFNA8, IFNK) [extracellular] up-regulates the activity of IFNAR (complex) [receptor] by binding.
  Evidence (PMID 11278538; Homo sapiens): Interferons have antiviral, antigrowth and immunomodulatory effects. The human type I interferons, IFN-alpha, IFN-beta, and IFN-omega, induce somewhat different cellular effects but act through a common receptor complex, IFNAR, composed of subunits IFNAR-1 and IFNAR-2. Human IFNAR-2 binds all type I IFNs but with lower affinity and different specificity than the IFNAR complex. Human IFNAR-1 has low intrinsic binding of human IFNs but strongly affects the affinity and differential ligand specificity of the IFNAR complex.

PAMPs (stimulus) [extracellular] up-regulates TLRs (protein family) [receptor] (indirect).
  Evidence (PMID 20404851; Homo sapiens): the discovery of Toll-like receptors (TLRs) in the mid-1990s showed that pathogen recognition by the innate immune system is instead actually specific, relying on germline-encoded pattern-recognition receptors (PRRs) that have evolved to detect components of foreign pathogens referred to as pathogen-associated molecular patterns (PAMPs)

Host translation inhibitor nsp1 (Replicase polyprotein 1ab, Severe acute respiratory syndrome-related coronavirus) down-regulates the activity of IRF3 [nuclear factor] (indirect).
  Evidence (PMID 17715225; Homo sapiens): SARS-CoV nsp1 inhibits virus-dependent activation of IRF3 and IRF7.

Papain-like proteinase (Replicase polyprotein 1ab, Severe acute respiratory syndrome-related coronavirus) down-regulates the activity of IRF3 [nuclear factor] by deubiquitination.
  Evidence (PMID 25481026; Homo sapiens): Here we show that PLpro also inhibits IRF3 activation at a step after phosphorylation and that this inhibition is dependent on the de-ubiquitination (DUB) activity of PLpro. We found that PLpro is able to block the type I IFN induction of a constitutively active IRF3, but does not inhibit IRF3 dimerization, nuclear localization or DNA binding. However, inhibition of PLpro's DUB activity by mutagenesis blocked the IRF3 inhibition activity of PLpro, suggesting a role for IRF3 ubiquitination in induction of a type I IFN innate immune response.

Papain-like proteinase (Replicase polyprotein 1ab, Severe acute respiratory syndrome-related coronavirus) down-regulates the activity of TRAF3 by deubiquitination.
  Evidence (PMID 31226023; Homo sapiens): Overexpressing PLPro of SARS-CoV or MERS-CoV significantly reduced the expression of IFN-β and proinflammatory cytokines in MDA5-stimulated 293T cells (83).Also, SARS-CoVPLPro catalyzed deubiquitination of TNF-receptor-associated factor3 (TRAF3) and TRAF6, thereby suppressing IFN-I and proinflammatory cytokines induced by TLR7 agonist (63). The deubiquitinating activity of SARS-CoV PLPro also suppressed a constitutively active phosphomimetic IRF3, suggesting its involvement in the postactivation signaling of IRF3

Papain-like proteinase (Replicase polyprotein 1ab, Severe acute respiratory syndrome-related coronavirus) down-regulates the activity of TRAF6 by deubiquitination.
  Evidence (PMID 31226023; Homo sapiens): Also, SARS-CoVPLPro catalyzed deubiquitination ofTNF-receptor-associatedfactor3(TRAF3)and TRAF6, thereby suppressing IFN-I and proinflammatory cytokines induced by TLR7 agonist

6 (ORF6 protein, Severe acute respiratory syndrome coronavirus 2) down-regulates the activity of KPNA2 by binding.
  Evidence (PMID 32979938; Homo sapiens): The results from Figure 1C suggest that ORF6 inhibits IFN-β production through IRF3 or a component downstream of IRF3. Thus, we examined the effect of ORF6 on IRF3 nuclear translocation. Upon poly(I:C) treatment, IRF3 translocated to the cell nucleus in the absence of ORF6, whereas the expression of ORF6 blocked its nuclear translocation (Figure 2D). Karyopherin α 1–6 (KPNA1–6) are importing factors for nuclear translocation of cargos, including IRF3, IRF7, and STAT1 (Chook and Blobel, 2001). Co-immunoprecipitation showed that ORF6 selectively interacted with KPNA2, but not the other KPNAs (Figure 2E), suggesting that ORF6 inhibits IFN-β production by binding to KPNA2 to block IRF3 nuclear translocation (Figure 2F).

Non-structural protein 6 (Replicase polyprotein 1ab, Severe acute respiratory syndrome coronavirus 2) down-regulates the activity of TBK1 by binding.
  Evidence (PMID 32979938; Homo sapiens): We use unbiased screening to identify SARS-CoV-2 proteins that antagonize type I interferon (IFN-I) response. We found three proteins that antagonize IFN-I production via distinct mechanisms: nonstructural protein 6 (nsp6) binds TANK binding kinase 1 (TBK1) to suppress interferon regulatory factor 3 (IRF3) phosphorylation, nsp13 binds and blocks TBK1 phosphorylation, and open reading frame 6 (ORF6) binds importin Karyopherin α 2 (KPNA2) to inhibit IRF3 nuclear translocation. the results indicate that (1) nsp6 binds to TBK1 without affecting TBK1 phosphorylation, but the nsp6/TBK1 interaction decreases IRF3 phosphorylation, which leads to reduced IFN-β production; and (2) nsp13 binds and inhibits TBK1 phosphorylation, resulting in decreased IRF3 activation and IFN-β production (Figure 2F).

Helicase (Replicase polyprotein 1ab, Severe acute respiratory syndrome coronavirus 2) down-regulates the activity of TBK1 by binding.
  Evidence (PMID 32979938; Homo sapiens, HEK-293 cell): We use unbiased screening to identify SARS-CoV-2 proteins that antagonize type I interferon (IFN-I) response. We found three proteins that antagonize IFN-I production via distinct mechanisms: nonstructural protein 6 (nsp6) binds TANK binding kinase 1 (TBK1) to suppress interferon regulatory factor 3 (IRF3) phosphorylation, nsp13 binds and blocks TBK1 phosphorylation, and open reading frame 6 (ORF6) binds importin Karyopherin α 2 (KPNA2) to inhibit IRF3 nuclear translocation. the results indicate that (1) nsp6 binds to TBK1 without affecting TBK1 phosphorylation, but the nsp6/TBK1 interaction decreases IRF3 phosphorylation, which leads to reduced IFN-β production; and (2) nsp13 binds and inhibits TBK1 phosphorylation, resulting in decreased IRF3 activation and IFN-β production (Figure 2F).

N (Nucleoprotein, Severe acute respiratory syndrome-related coronavirus) down-regulates the activity of IRF3 [nuclear factor] (indirect).
  Evidence (PMID 17108024; Homo sapiens): The data presented here indicate that N protein inhibits interferon production, while ORF 3b and ORF 6 proteins are able to inhibit both interferon production and interferon signaling. IRF-3 activation is inhibited in cells that express ORF 3b, ORF 6, or N protein, and NF-κB is inhibited in cells expressing N protein.ORF 3b, ORF 6, and N proteins all effectively inhibit phosphorylation of IRF-3.SARS-CoV ORF 3b, ORF 6, and N proteins all inhibit activation of IRF-3 by phosphorylation and binding of IRF-3 to a promoter with IRF-3 binding sites.

N (Nucleoprotein, Severe acute respiratory syndrome-related coronavirus) up-regulates the activity of PTGS2 by transcriptional regulation.
  Evidence (PMID 16546436; Homo sapiens, HEK-293T cell): SARS-CoV N protein activates COX-2 promoter and induces COX-2 protein expression

N (Nucleoprotein, Severe acute respiratory syndrome-related coronavirus) down-regulates the activity of NfKb-p65/p50 (complex) [nuclear factor] (indirect).
  Evidence (PMID 17108024; Homo sapiens): The data presented here indicate that N protein inhibits interferon production, while ORF 3b and ORF 6 proteins are able to inhibit both interferon production and interferon signaling. IRF-3 activation is inhibited in cells that express ORF 3b, ORF 6, or N protein, and NF-κB is inhibited in cells expressing N protein.

M (Membrane protein, Severe acute respiratory syndrome-related coronavirus) down-regulates the activity of AKT (protein family) (indirect).
  Evidence (PMID 25271362; Homo sapiens, HEK-293FT cell): Consistent with our previous result, we detected a reduced phosphorylated PKB/Akt level and diminished PKB/Akt activity in mammalian cells expressing M-protein.

3a (ORF3a protein, Severe acute respiratory syndrome-related coronavirus) down-regulates the quantity of IFNAR (complex) [receptor] (indirect).
  Evidence (PMID 20020050; Homo sapiens): The 3a protein was found to induce serine phosphorylation within the IFN alpha-receptor subunit 1 (IFNAR1) degradation motif and to increase IFNAR1 ubiquitination. Confocal microscopic analysis showed increased translocation of IFNAR1 into the lysosomal compartment and flow cytometry showed reduced levels of IFNAR1 in 3a-expressing cells. These results provide further mechanistic details of the pro-apoptotic effects of the SARS-CoV 3a protein, and suggest a potential role for it in attenuating interferon responses and innate immunity.

3b (ORF3b protein, Severe acute respiratory syndrome-related coronavirus) down-regulates the activity of IRF3 [nuclear factor] (indirect).
  Evidence (PMID 17108024; Homo sapiens): The data presented here indicate that N protein inhibits interferon production, while ORF 3b and ORF 6 proteins are able to inhibit both interferon production and interferon signaling. IRF-3 activation is inhibited in cells that express ORF 3b, ORF 6, or N protein, and NF-κB is inhibited in cells expressing N protein.ORF 3b, ORF 6, and N proteins all effectively inhibit phosphorylation of IRF-3.SARS-CoV ORF 3b, ORF 6, and N proteins all inhibit activation of IRF-3 by phosphorylation and binding of IRF-3 to a promoter with IRF-3 binding sites.

6 (ORF6 protein, Severe acute respiratory syndrome-related coronavirus) down-regulates the activity of IRF3 [nuclear factor] (indirect).
  Evidence (PMID 17108024; Homo sapiens): The data presented here indicate that N protein inhibits interferon production, while ORF 3b and ORF 6 proteins are able to inhibit both interferon production and interferon signaling. IRF-3 activation is inhibited in cells that express ORF 3b, ORF 6, or N protein, and NF-κB is inhibited in cells expressing N protein.ORF 3b, ORF 6, and N proteins all effectively inhibit phosphorylation of IRF-3.SARS-CoV ORF 3b, ORF 6, and N proteins all inhibit activation of IRF-3 by phosphorylation and binding of IRF-3 to a promoter with IRF-3 binding sites.

9b (ORF9b protein, Severe acute respiratory syndrome-related coronavirus) destabilizes TRAF3 (indirect).
  Evidence (PMID 25135833; Homo sapiens): SARS-coronavirus Open Reading frame-9b Suppresses Innate Immunity by Targeting Mitochondria and the MAVS/TRAF3/TRAF6 Signalosome. Acting on mitochondria, ORF-9b targets the mitochondrial-associated adaptor molecule MAVS signalosome by usurping PCBP2 and the HECT domain E3 ligase AIP4 to trigger the degradation of MAVS, TRAF3, and TRAF 6.

9b (ORF9b protein, Severe acute respiratory syndrome-related coronavirus) destabilizes TRAF6 (indirect).
  Evidence (PMID 25135833; Homo sapiens): SARS-coronavirus Open Reading frame-9b Suppresses Innate Immunity by Targeting Mitochondria and the MAVS/TRAF3/TRAF6 Signalosome. Acting on mitochondria, ORF-9b targets the mitochondrial-associated adaptor molecule MAVS signalosome by usurping PCBP2 and the HECT domain E3 ligase AIP4 to trigger the degradation of MAVS, TRAF3, and TRAF 6.

8a (ORF8a protein, Severe acute respiratory syndrome-related coronavirus) down-regulates the activity of IRF3 [nuclear factor] by binding.
  Evidence (PMID 29294448; Homo sapiens): Accessory proteins 8b and 8ab of severe acute respiratory syndrome coronavirus suppress the interferon signaling pathway by mediating ubiquitin-dependent rapid degradation of interferon regulatory factor 3.We also found that proteins 8b and 8ab could physically interact with IRF3. Overexpression of 8b and 8ab resulted in the reduction of poly (I:C)-induced IRF3 dimerization and inhibition of the IFN-β signaling pathway.

8b (ORF8b protein, Severe acute respiratory syndrome-related coronavirus) down-regulates the activity of IRF3 [nuclear factor] by binding.
  Evidence (PMID 29294448; Homo sapiens): Accessory proteins 8b and 8ab of severe acute respiratory syndrome coronavirus suppress the interferon signaling pathway by mediating ubiquitin-dependent rapid degradation of interferon regulatory factor 3.We also found that proteins 8b and 8ab could physically interact with IRF3. This counteracting effect was partially mediated by protein 8b/8ab-induced degradation of IRF3 in a ubiquitin-proteasome-dependent manner. Taken together, we propose that SARS-CoV may exploit the unique functions of proteins 8b and 8ab as novel mechanisms to overcome the effect of IFN response during virus infection..

IFNAR (complex: IFNAR1, IFNAR2) [receptor] up-regulates the activity of PI3K (complex) by binding.
  Evidence (PMID 21631354; Homo sapiens): These results indicate that NF-κB activation by IFN via the PI3K pathway is distinct from the ISRE-driven mechanism in regulating gene expression. Activation of PI3K/AKT by IFN has also been described through the insulin receptor substrate 1 (Uddin and others 1997) and through the direct interaction of PI3K with IFNAR1, which also leads to induction of NF-κB activity

IFNAR (complex) [receptor] up-regulates the activity of JAK1 by binding.
  Evidence (PMID 15120645; Homo sapiens): Despite signaling through distinct receptor complexes, type I IFNs and IFN-lambda activate similar signaling events and biological activities, consistent with their common ability to mediate an antiviral state in cells (Fig. 6). In both cases, receptor engagement leads via the activation of the Jak kinases Jak1 and Tyk2 to the activation of the IFN-stimulated gene factor 3 (ISGF3) transcription complex, composed of latent transcriptional factors of the Signal Transducers and Activators of Transcription (STAT) family, Stat1 and Stat2, and of the interferon regulatory factor (IRF) IRF9 (ISGF3g or p48).

IFNAR (complex) [receptor] up-regulates the activity of TYK2 by binding.
  Evidence (PMID 15120645; Homo sapiens): Despite signaling through distinct receptor complexes, type I IFNs and IFN-lambda activate similar signaling events and biological activities, consistent with their common ability to mediate an antiviral state in cells (Fig. 6). In both cases, receptor engagement leads via the activation of the Jak kinases Jak1 and Tyk2 to the activation of the IFN-stimulated gene factor 3 (ISGF3) transcription complex, composed of latent transcriptional factors of the Signal Transducers and Activators of Transcription (STAT) family, Stat1 and Stat2, and of the interferon regulatory factor (IRF) IRF9 (ISGF3g or p48).

TLRs (protein family: TLR4, TLR3, TLR5, TLR2, TLR1, TLR10, TLR9, TLR8, TLR7, TLR6) [receptor] up-regulates the activity of TICAM1 by binding.
  Evidence (PMID 22664090; Mus musculus): To initiate the innate immune response, Toll-like receptors (TLRs) associate with cytoplasmic adaptor proteins through TIR (Toll/interleukin-1 receptor) domain interactions. The four principal signaling adaptor proteins include MyD88, MAL, TRIF and TRAM, and the fifth protein SARM, involved in negative regulation of TLR pathways, is usually considered a part of the TIR domain-containing adaptor protein group

TLRs (protein family) [receptor] up-regulates the activity of MYD88 by binding.
  Evidence (PMID 22664090; Mus musculus): To initiate the innate immune response, Toll-like receptors (TLRs) associate with cytoplasmic adaptor proteins through TIR (Toll/interleukin-1 receptor) domain interactions. The four principal signaling adaptor proteins include MyD88, MAL, TRIF and TRAM, and the fifth protein SARM, involved in negative regulation of TLR pathways, is usually considered a part of the TIR domain-containing adaptor protein group

PTGS2 (Prostaglandin G/H synthase 2) up-regulates Inflammation (phenotype) (indirect).
  Evidence (PMID 32995789; Homo sapiens, HEK-293 cell): Given our finding that COX-2 signaling does not regulate viral entry or replication, the role of COX-2 induction upon SARS-CoV-2 infection remains an area for future investigation. Rather than directly affecting viral entry or replication, COX-2 induction may regulate the severe lung inflammation and injury seen in COVID-19 patients (35, 36), though it is unclear whether COX-2 would be beneficial, neutral, or detrimental to disease. COX-2 could enhance lung injury in COVID-19, as PGE2 has been reported to induce IL-1β and exacerbate lung injury in bone marrow transplant mice

KPNA2 (Importin subunit alpha-1) up-regulates the activity of IRF3 [nuclear factor] by relocalization.
  Evidence (PMID 32979938; Homo sapiens): The results from Figure 1C suggest that ORF6 inhibits IFN-β production through IRF3 or a component downstream of IRF3. Thus, we examined the effect of ORF6 on IRF3 nuclear translocation. Upon poly(I:C) treatment, IRF3 translocated to the cell nucleus in the absence of ORF6, whereas the expression of ORF6 blocked its nuclear translocation (Figure 2D). Karyopherin α 1–6 (KPNA1–6) are importing factors for nuclear translocation of cargos, including IRF3, IRF7, and STAT1 (Chook and Blobel, 2001). Co-immunoprecipitation showed that ORF6 selectively interacted with KPNA2, but not the other KPNAs (Figure 2E), suggesting that ORF6 inhibits IFN-β production by binding to KPNA2 to block IRF3 nuclear translocation (Figure 2F).

TRAF3 (TNF receptor-associated factor 3) up-regulates the activity of TBK1 by binding.
  Evidence (PMID 24622840; Homo sapiens): MAVS also interacts with STING that locates at the ER (endoplasmic reticulum), and induces the ubiquitination and dimerization of STING. The activated STING recruits TBK1 and IRF3 and contributes to the phosphorylation of IRF3 mediated by TBK1.

TBK1 (Serine/threonine-protein kinase TBK1) up-regulates the activity of NfKb-p65/p50 (complex) [nuclear factor] by phosphorylation.
  Evidence (PMID 15489227; Homo sapiens): Constitutive and interleukin-1-inducible Phosphorylation of p65 NF-{kappa}B at Serine 536 Is Mediated by Multiple Protein Kinases Including I{kappa}B Kinase (IKK)-{alpha}, IKK{beta}, IKK{epsilon}, TRAF Family Member-Associated (TANK)-binding Kinase 1 (TBK1). Overexpressed ikkepsilon and tbk1 phosphorylate ser-536 in vivo and in vitro.

TBK1 up-regulates the activity of IRF3 [nuclear factor] by phosphorylation at Ser405 (SHPLSLTsDQYKAYL), Ser385 (MARVGGAsSLENTVD), Ser386 (ARVGGASsLENTVDL), Ser398 (VDLHISNsHPLSLTS), Ser396 (NTVDLHIsNSHPLSL), Thr404 (NSHPLSLtSDQYKAY).
  Evidence (PMID 18440553; in vitro): Virus-induced phosphoactivation of irf-3, thought to be mediated directly or indirectly by ikk? And/or tbk1 occurs in the c-terminal region of irf-3 at seven ser/thr residues, 385sslentvdlhisnshplslts405 (fig. 1a).Within This region, irf-3 has two phosphorylation sites: site 1 includes ser385 and ser386, whereas site 2 includes ser396, ser398, ser402, ser405, and thr404.
  Evidence (PMID 14679297; Homo sapiens, T-lymphocyte): We show that purified recombinant ikk-epsilon and tbk1 directly phosphorylate the critical serine residues in irf3 allowing its translocation into the nucleus and production of interferon type i.
  Evidence (PMID 24622840; Homo sapiens): STING recruits TBK1 and IKKε and forms the TBK1-IKKε complex via the association with TRAF3. The TBK1 complex induces the phosphorylation, dimerization, and nuclear translocation of IRF3.

TBK1 up-regulates AKT (protein family) by phosphorylation at Ser473 (RPHFPQFsYSASGTA).
  Evidence (PMID 21329883; Homo sapiens): Upon mitogen stimulation, triggering of the innate immune response, re-exposure to glucose, or oncogene activation, tbk1 is recruited to the exocyst, where it activates akt. Akt is a direct tbk1 substrate that connects tbk1 to prosurvival signaling.

TRAF6 (TNF receptor-associated factor 6) up-regulates the activity of MAP3K7 by ubiquitination at Lys34 (NFEEIDYkEIEVEEV).
  Evidence (PMID 18758450; Homo sapiens): Intriguingly, TGF-beta-induced TRAF6-mediated Lys 63-linked polyubiquitylation of TAK1 Lys 34 correlates with TAK1 activation. Our data show that TGF-beta specifically activates TAK1 through interaction of TbetaRI with TRAF6, whereas activation of Smad2 is not dependent on TRAF6.

AKT (protein family: AKT1, AKT2, AKT3) up-regulates IKK-complex (complex) by phosphorylation.
  Evidence (PMID 19609947; Homo sapiens, thymoma cell): Although there are likely to be multiple levels of crosstalk between the pi3k-akt and nf-kb pathways, one mechanism has been attributed to direct phosphorylation of the amino acid residue t23 on ikb kinase alfa (ikkalfa) by akt, thereby leading to activation of this kinase upstream of nf-kb akt mediates ikkalpha phosphorylation at threonine 23 akt transiently associates in vivo with ikk and induces ikk activation. Akt mediates ikkalfa phosphorylation at threonine 23.Akt phosphorylates ikkalpha on t23, and this phosphorylation event is a prerequisite for the phosphorylation of p65 at s534 by ikkalpha and beta

IRF3 (Interferon regulatory factor 3) [nuclear factor] increases the expression of Interferon-type-I (protein family) [extracellular] by transcriptional regulation (indirect).
  Evidence (PMID 20610653; Mus musculus): Type 1 IFNs are induced in a cell type-specific manner through Toll-like receptor and RIG-I-like receptor pathways, both of which activate interferon regulatory factors (IRFs) and nuclear factor _B (NF-_B) transcription factors.

IRF3 [nuclear factor] up-regulates Immune_response (phenotype) (indirect).
  Evidence (PMID 12692549; Homo sapiens): The transcription factors interferon regulatory factor 3 (IRF3) and NF-B are required for the expression of many genes involved in the innate immune response.

NfKb-p65/p50 (complex: NFKB1, RELA) [nuclear factor] increases the expression of TNF [extracellular] by transcriptional regulation (indirect).
  Evidence (PMID 20219869; Homo sapiens, skeletal muscle): Once in the nucleus, NF-kB can induce the transcription of iNOS, TNF-alpha, and IL-1, which may then promote further NF-kB activation, as well as elevate the expression of other inflammatory mediators such as CCL2 and IL-6.

NfKb-p65/p50 (complex) [nuclear factor] increases the expression of CCL2 [extracellular] by transcriptional regulation (indirect).
  Evidence (PMID 20219869; Homo sapiens, skeletal muscle): Once in the nucleus, NF-kB can induce the transcription of iNOS, TNF-alpha, and IL-1, which may then promote further NF-kB activation, as well as elevate the expression of other inflammatory mediators such as CCL2 and IL-6.

NfKb-p65/p50 (complex) [nuclear factor] increases the expression of Interferon-type-I (protein family) [extracellular] by transcriptional regulation (indirect).
  Evidence (PMID 20610653; Mus musculus): Type 1 IFNs are induced in a cell type-specific manner through Toll-like receptor and RIG-I-like receptor pathways, both of which activate interferon regulatory factors (IRFs) and nuclear factor _B (NF-_B) transcription factors.

NfKb-p65/p50 (complex) [nuclear factor] up-regulates Inflammation (phenotype) (indirect).
  Evidence (PMID 20457564; Homo sapiens): The nuclear factor NF-kappaB pathway has long been considered a prototypical proinflammatory signaling pathway, largely based on the role of NF-kappaB in the expression of proinflammatory genes including cytokines, chemokines, and adhesion molecules.

NfKb-p65/p50 (complex) [nuclear factor] up-regulates Immune_response (phenotype) (indirect).
  Evidence (PMID 12692549; Homo sapiens): The transcription factors interferon regulatory factor 3 (IRF3) and NF-B are required for the expression of many genes involved in the innate immune response.

NfKb-p65/p50 (complex) [nuclear factor] increases the expression of NLRP3 inflammasome (complex) by transcriptional regulation (indirect).
  Evidence (PMID 28531279; Homo sapiens): The activation of NLRP3 inflammasomes in macrophages requires two stimuli. The first signal, called priming, is provided by an inflammatory stimulus such as TLRs and TNF-α receptor (TNFR) that leads to NF-κB-mediated NLRP3 expression and post-translational modifications of NLRP3

MAP3K7 (Mitogen-activated protein kinase kinase kinase 7) up-regulates the activity of IKK-complex (complex) by phosphorylation.
  Evidence (PMID 21232017; Homo sapiens): Tak1 become activated and then phosphorilates and activates ikk2 whic in turn now phosphorylates ikba, marking it for k48-ubiquitination and proteasomal degradation.

JAK1 (Tyrosine-protein kinase JAK1) up-regulates the activity of ISGF3 complex (complex) by phosphorylation.
  Evidence (PMID 15120645; Homo sapiens): Despite signaling through distinct receptor complexes, type I IFNs and IFN-lambda activate similar signaling events and biological activities, consistent with their common ability to mediate an antiviral state in cells (Fig. 6). In both cases, receptor engagement leads via the activation of the Jak kinases Jak1 and Tyk2 to the activation of the IFN-stimulated gene factor 3 (ISGF3) transcription complex, composed of latent transcriptional factors of the Signal Transducers and Activators of Transcription (STAT) family, Stat1 and Stat2, and of the interferon regulatory factor (IRF) IRF9 (ISGF3g or p48).

TYK2 (Non-receptor tyrosine-protein kinase TYK2) up-regulates the activity of ISGF3 complex (complex) by phosphorylation.
  Evidence (PMID 15120645; Homo sapiens): Despite signaling through distinct receptor complexes, type I IFNs and IFN-lambda activate similar signaling events and biological activities, consistent with their common ability to mediate an antiviral state in cells (Fig. 6). In both cases, receptor engagement leads via the activation of the Jak kinases Jak1 and Tyk2 to the activation of the IFN-stimulated gene factor 3 (ISGF3) transcription complex, composed of latent transcriptional factors of the Signal Transducers and Activators of Transcription (STAT) family, Stat1 and Stat2, and of the interferon regulatory factor (IRF) IRF9 (ISGF3g or p48).

TICAM1 (TIR domain-containing adapter molecule 1) up-regulates the activity of RIPK1 by binding.
  Evidence (PMID 20404851; Homo sapiens): TRIF also recruits the adaptor RIP1 through the distinct RIP homotypic interaction motif. RIP1 undergoes K63-linked polyubiquitination after stimulation by TLR3 agonists, and this modification is required for NF-_B activation.

MYD88 (Myeloid differentiation primary response protein MyD88) up-regulates the activity of TRAF6 by binding.
  Evidence (PMID 28404732; Homo sapiens): In innate immunity, nearly all Toll-like receptors (TLRs), as well as the receptors of the interleukin 1 (IL-1) family of cytokines, initiate signaling by recruiting the adaptor protein MyD88. This is followed by the interaction of IL-1-receptor (IL-R)-associated kinase 4 (IRAK4) with MyD88 and then the interaction of other IRAK family members with IRAK4, to form an oligomeric complex, termed the Myddosome (8, 9). IRAK1 and IRAK2 can then interact with TRAF6 (10, 11) and induce TRAF6 dimerization (12), which triggers the activation of its E3 ligase activity

MYD88 up-regulates the activity of TRAF3 by binding.
  Evidence (PMID 16306937; Mus musculus, myeloid cell line): Using MyD88 as a prototypical adaptor, we identified TNF receptor-associated factor 3 (TRAF3) as a new component of TIR signalling complexes that is recruited along with TRAF6.

IKK-complex (complex: IKBKB, CHUK, IKBKG) up-regulates NfKb-p65/p50 (complex) [nuclear factor] by phosphorylation.
  Evidence (PMID 19609947; Homo sapiens, HEK-293 cell): Our data suggest that the stimulation of nfkb by akt is dependent on the phosphorylation of p65 at s534, mediated by ikk (ikb kinase) alfa and beta.

PI3K (complex: PIK3R1, PIK3CA) up-regulates the activity of AKT (protein family) by phosphorylation.
  Evidence (PMID 15526160; Homo sapiens): C-Kit promotes survival via PI3-kinase-dependent activation of Akt and phosphorylation of Bad, a pro-apoptotic molecule, at S136 in vivo.

NLRP3 inflammasome (complex: CASP1, NLRP3, PYCARD) up-regulates Inflammation (phenotype) (indirect).
  Evidence (PMID 32133002; Homo sapiens): Both the NLRP3 inflammasome activation and the subsequent inflammation play significant roles in defending against viral infections. However, aberrant NLRP3 inflammasome activation or chronic inflammation can also lead to severe pathological injury. Accordingly, activation of the NLRP3 inflammasome and its associated inflammation is a double-edged sword for host to defense viral infection. Modulating the NLRP3 inflammasome activity can prove to be a promising strategy for the intervention of viral diseases.

NLRP3 inflammasome (complex) up-regulates the activity of Caspase 1 complex (complex) by cleavage.
  Evidence (PMID 30288079): Canonical inflammasomes form activation platforms for caspase-1. Their assembly depends on some dedicated cytosolic PRRs from the nucleotide-binding domain leucin-rich repeat (NLR) family including NLR and pyrin domain containing receptor 1 (NLRP1), NLRP3, and NLR and caspase recruitment domain containing receptor 4 (NLRC4); the AIM2-like receptors (ALR) family including absent in melanoma 2 (AIM2); or the tripartite motif (TRIM) family including pyrin.

RIPK1 (Receptor-interacting serine/threonine-protein kinase 1) up-regulates the activity of IKK-complex (complex) by binding.
  Evidence (PMID 10795740; Mus musculus, fibroblast): We found that TNF-R1-mediated IKK activation requires both RIP and TRAF2 proteins. Although TRAF2 or RIP can be independently recruited to the TNF-R1 complex, neither one of them alone is capable of transducing the TNF signal that leads to IKK activation

ISGF3 complex (complex: STAT1, STAT2, IRF9) increases the expression of EIF2AK2 by transcriptional regulation (indirect).
  Evidence (PMID 27712625; Homo sapiens): The activated kinases then phosphorylate the signal transducers and transcription factors STAT1 and STAT2, which form a complex with IRF9 (ISGF3) that enters the nucleus to transactivate promoters of an antiviral gene expression program. Genes that are specifically upregulated by IFNs are collectively called ISGs (IFN-stimulated genes). The kinase PKR is an ISG product acting as a signaling PRR on one hand (see earlier), but its main function in antiviral defense is the inhibition of protein synthesis.PKR has a broad antiviral spectrum.

Caspase 1 complex (complex: CASP1) up-regulates the activity of IL1B [extracellular] by cleavage at Asp27 (DDLFFEAdGPKQMKC), Asp116 (DNEAYVHdAPVRSLN).
  Evidence (PMID 1919001; in vitro): IL-1 converting enzyme (ICE) specifically cleaves the human IL-1 beta precursor at two sequence-related sites: Asp27-Gly28 (site 1) and Asp116-Ala117 (site 2). Cleavage at Asp116-Ala117 results in the generation of mature, biologically active IL-1 beta.

Caspase 1 complex (complex) up-regulates the activity of IL18 [extracellular] by cleavage at Asp36 (DDENLESdYFGKLES).
  Evidence (PMID 9334240; Homo sapiens, THP-1 cell): We also found two precursor hIL-18 (prohIL-18)-processing activities in the cytosol of THP.1 cells. These activities were blocked separately by the caspase inhibitors Ac-YVAD-CHO and Ac-DEVD-CHO. Further analyses of the partially purified enzymes revealed that one is caspase-1, which cleaves prohIL-18 at the Asp36-Tyr37 site to generate the mature hIL-18, and the other is caspase-3, which cleaves both precursor and mature hIL-18 at Asp71-Ser72 and Asp76-Asn77 to generate biologically inactive products.

EIF2AK2 (Interferon-induced, double-stranded RNA-activated protein kinase) up-regulates Immune_response (phenotype) (indirect).
  Evidence (PMID 27712625; Homo sapiens): The activated kinases then phosphorylate the signal transducers and transcription factors STAT1 and STAT2, which form a complex with IRF9 (ISGF3) that enters the nucleus to transactivate promoters of an antiviral gene expression program. Genes that are specifically upregulated by IFNs are collectively called ISGs (IFN-stimulated genes). The kinase PKR is an ISG product acting as a signaling PRR on one hand (see earlier), but its main function in antiviral defense is the inhibition of protein synthesis.PKR has a broad antiviral spectrum.

Genes: 3a, 3b, 6, 8a, 8b, 9b, AKT1, AKT2, AKT3, CASP1, CCL2, CHUK, EIF2AK2, IFNA1, IFNA10, IFNA14, IFNA16, IFNA17, IFNA2, IFNA21, IFNA4, IFNA5, IFNA6, IFNA7, IFNA8, IFNAR1, IFNAR2, IFNB1, IFNK, IFNW1, IKBKB, IKBKG, IL18, IL1B, IRF3, IRF9, JAK1, KPNA2, M, MAP3K7, MYD88, N, NFKB1, NLRP3, PIK3CA, PIK3R1, PTGS2, PYCARD, RELA, RIPK1, S, STAT1, STAT2, TBK1, TICAM1, TLR1, TLR10, TLR2, TLR3, TLR4, TLR5, TLR6, TLR7, TLR8, TLR9, TNF, TRAF3, TRAF6, TYK2, rep

Pathway: SARS-CoV INFLAMMATORY RESPONSE
SIGNOR pathway: SIGNOR-SCIR

An innate immune response against SARS-CoV infection is triggered by the recognition of pathogen-associated molecular patterns (PAMPs, dsRNA) by pattern recognition receptors (PRRs), such as Toll-like receptors (TLRs) and RIG-I-like receptors (RLRs). Activated receptors recruit adaptor proteins, which trigger the activation of multiple kinases, ultimately activating transcription factors including interferon regulatory factor3 (IRF3) and nuclear factor kappa- light-chain-enhancer of activated B cells (NF-κB). NF-kB promotes the production of type I interferons (IFN-I), which are released and bind the IFN-α/β receptor (IFNAR) expressed on the surface of other cells. This inflammatory response to SARS-CoV infection represents the first line defense against the virus. Coronaviruses interfere with several steps of the immune response, including RNA sensing, type I IFN production and IFN dependent signaling.